karyopherin docking subcomplex of the Nuclear Pore Complex (NPC)
Organism: Saccharomyces cerevisiae S288C
Source: CYC2008 curated catalogue

Subunits:
- ASM4
- NUP170
- NUP53

Method: Affinity Capture-Western
References: PMID 9864357